# platelet-derived growth factor beta polypeptide (PDGFA)
Organism: Homo sapiens

Receptors in cell-cell communication lists:
PDGFRB (Platelet-derived growth factor receptor beta): listed by Kirouac 2010